5-carboxy-8-hydroxyquinoline
Homo sapiens, Comparative Toxicogenomics Database, MeSH C000592885

Effects on cell and tissue processes:
- 5-carboxy-8-hydroxyquinoline results in decreased histone H3-K9 demethylation, in Melanocytes, Tumor Cells, Cultured (PMID 29438700)
- 5-carboxy-8-hydroxyquinoline results in increased negative regulation of cell population proliferation, in Melanocytes, Cell Line, Tumor (PMID 29438700)
- 5-carboxy-8-hydroxyquinoline results in increased positive regulation of cellular senescence, in Melanocytes, Cell Line, Tumor (PMID 29438700)
- 5-carboxy-8-hydroxyquinoline results in increased positive regulation of cellular senescence, in Melanocytes, Cell Line, Tumor, Heterografts (PMID 29438700)
- 5-carboxy-8-hydroxyquinoline results in increased positive regulation of cellular senescence, in Melanocytes, Tumor Cells, Cultured (PMID 29438700)
- 5-carboxy-8-hydroxyquinoline results in increased positive regulation of cellular senescence, in Melanocytes, Tumor Cells, Cultured, Heterografts (PMID 29438700)
